A compound

## Properties
* Formula: C10H14N2O
* Exact mass: 178.1106
* Mol weight: 178.23

## Reactions
* Nicotine + Acceptor + H2O <=> this compound + Reduced acceptor (R02860, EC 1.5.99.4)
* this compound + H2O + Oxygen <=> 6-Hydroxypseudooxynicotine + Hydrogen peroxide (R03202, EC 1.5.3.5)
* this compound + Oxygen <=> 5-(N-Methyl-4,5-dihydro-1H-pyrrol-2-yl)pyridin-2-ol + Hydrogen peroxide (R11048, EC 1.5.3.5)

## Pathways
* Nicotinate and nicotinamide metabolism (map00760)
* Metabolic pathways (map01100)
* Microbial metabolism in diverse environments (map01120)

## Modules
* Nicotine degradation, pyridine pathway, nicotine => 2,6-dihydroxypyridine/succinate semialdehyde (M00810)

Name of this compound: (S)-6-Hydroxynicotine
KEGG compound C01056

## Cross-references
* PubChem: 4296
* ChEBI: 17532
* PDB-CCD: HNL[PDBj]
* J-GLOBAL: J38.661H
